Scaf1 (MGI:MGI:2141980)
Organism: Mus musculus
Type: Gene Ontology causal activity model

Annotated activities:
- Scaf1 acts causally upstream of or within transcription by RNA polymerase II [GO_REF:0000008]
- Scaf1 has protein domain specific binding [GO_REF:0000008]